cytochrome c oxidase subunit I+III
KEGG ortholog K15408
Symbol: coxAC
EC: 7.1.1.9

Pathways
Oxidative phosphorylation (map00190)
Metabolic pathways (map01100)

Modules
Cytochrome c oxidase, prokaryotes (M00155)

Functional classification
Enzymes > 7. Translocases > 7.1  Catalysing the translocation of protons > 7.1.1  Linked to oxidoreductase reactions > 7.1.1.9  cytochrome-c oxidase

Cross-references
COG: COG0843 COG1845
GO: 0004129
TC: 3.D.4.4
